One subsystem of iUMN146_1321, a genome-scale metabolic model of Escherichia coli UM146: 15 reactions and 14 genes.

1. Octadecenoate transport via proton symport
   H+ [periplasm] + Octadecenoate (n-C18:1) [periplasm] => H+ [cytosol] + Octadecenoate (n-C18:1) [cytosol]
   Genes: UM146_05090
   MetaNetX MNXR102143

2. Glycine betaine transport via proton symport (periplasm)
   Glycine betaine [periplasm] + H+ [periplasm] <=> Glycine betaine [cytosol] + H+ [cytosol]
   Genes: UM146_20790
   MetaNetX MNXR100315

3. Nicotinamide riboside transport
   N Ribosylnicotinamide [periplasm] => N Ribosylnicotinamide [cytosol]
   Genes: UM146_13900
   Rhea 33166, 33165; MetaNetX MNXR104059

4. Hexadecanoate transport via proton symport
   H+ [periplasm] + Hexadecanoate (n-C16:0) [periplasm] => H+ [cytosol] + Hexadecanoate (n-C16:0) [cytosol]
   Genes: UM146_05095
   MetaNetX MNXR100583

5. Octadecanoate transport via proton symport
   H+ [periplasm] + Octadecanoate (n-C18:0) [periplasm] => H+ [cytosol] + Octadecanoate (n-C18:0) [cytosol]
   Genes: UM146_05090
   MetaNetX MNXR102142

6. L-gulonate transport
   L-gulonate [extracellular space] <=> L-gulonate [periplasm]
   Genes: UM146_16010 or UM146_10035 or UM146_05725
   MetaNetX MNXR100474

7. 1-deoxy-d-xyluose transport
   1-deoxy-D-xylulose [extracellular space] <=> 1-deoxy-D-xylulose [periplasm]
   Genes: UM146_16010 or UM146_10035 or UM146_05725
   Rhea 28449, 28448; MetaNetX MNXR97833

8. Chitobiose transport via PTS
   Chitobiose [periplasm] + Phosphoenolpyruvate [cytosol] => Chitobiose-6-phosphate [cytosol] + Pyruvate [cytosol]
   Genes: UM146_08470 and UM146_08460 and UM146_08465 and UM146_04545 and UM146_04540
   MetaNetX MNXR96715 Closed in the default model.

9. Tetradecanoate transport via proton symport
   H+ [periplasm] + Tetradecanoate (n-C14:0) [periplasm] => H+ [cytosol] + Tetradecanoate (n-C14:0) [cytosol]
   Genes: UM146_05085
   MetaNetX MNXR104971

10. Dodecanoate transport via proton symport
   Dodecanoate (n-C12:0) [periplasm] + H+ [periplasm] => Dodecanoate (n-C12:0) [cytosol] + H+ [cytosol]
   Genes: UM146_05085
   MetaNetX MNXR97210

11. Myo-inositol transport
   H+ [periplasm] + Myo-Inositol [periplasm] => H+ [cytosol] + Myo-Inositol [cytosol]
   MetaNetX MNXR100841

12. Inositol transport in via proton symport
   H+ [extracellular space] + Myo-Inositol [extracellular space] <=> H+ [cytosol] + Myo-Inositol [cytosol]
   MetaNetX MNXR100841

13. Tricarballylate transport into periplasm
   Tricarballylate [extracellular space] => Tricarballylate [periplasm]
   MetaNetX MNXR104738

14. L-leucine transport in via sodium symport
   L-Leucine [periplasm] + Sodium [periplasm] <=> L-Leucine [cytosol] + Sodium [cytosol]
   Genes: UM146_15355
   Rhea 29264, 29263; MetaNetX MNXR101056

15. 4-hydroxy-L-threonine transport
   4-Hydroxy-L-threonine [extracellular space] <=> 4-Hydroxy-L-threonine [periplasm]
   Genes: UM146_16010 or UM146_10035 or UM146_05725
   MetaNetX MNXR95025

Genes: UM146_05090, UM146_20790, UM146_13900, UM146_05095, UM146_16010, UM146_10035, UM146_05725, UM146_08470, UM146_08460, UM146_08465, UM146_04545, UM146_04540, UM146_05085, UM146_15355

Subsystem: Transport